Organism: Escherichia coli O81 (strain ED1a)

Sub-pathway: lipid IV(A) from (3R)-3-hydroxytetradecanoyl-[acyl-carrier-protein] and UDP-N-acetyl-alpha-D-glucosamine
Step 1 of 6: Acyl-[acyl-carrier-protein]--UDP-N-acetylglucosamine O-acyltransferase, gene lpxA (ECED1_0187), UniProt B7MP41, EC 2.3.1.129
  a (3R)-hydroxyacyl-[ACP] + UDP-N-acetyl-alpha-D-glucosamine = a UDP-3-O-[(3R)-3-hydroxyacyl]-N-acetyl-alpha-D-glucosamine + holo-[ACP] [RHEA:67812]
  Location: Cytoplasm
  Evidence for the pathway: by sequence model
Step 2 of 6: UDP-3-O-acyl-N-acetylglucosamine deacetylase, gene lpxC (ECED1_0097), UniProt B7MNV5, EC 3.5.1.108
  a UDP-3-O-[(3R)-3-hydroxyacyl]-N-acetyl-alpha-D-glucosamine + H2O = a UDP-3-O-[(3R)-3-hydroxyacyl]-alpha-D-glucosamine + acetate [RHEA:67816]
  Cofactors: Zn(2+)
  Evidence for the pathway: by sequence model
Step 4 of 6: UDP-2,3-diacylglucosamine hydrolase, gene lpxH (ECED1_0544), UniProt B7MRI7, EC 3.6.1.54
  UDP-2-N,3-O-bis[(3R)-3-hydroxytetradecanoyl]-alpha-D-glucosamine + H2O = 2-N,3-O-bis[(3R)-3-hydroxytetradecanoyl]-alpha-D-glucosaminyl 1-phosphate + UMP + 2 H(+) [RHEA:25213]
  Cofactors: Mn(2+)
  Location: Cell inner membrane; Peripheral membrane protein; Cytoplasmic side
  Evidence for the pathway: by sequence model
Step 5 of 6: Lipid-A-disaccharide synthase, gene lpxB (ECED1_0188), UniProt B7MP42, EC 2.4.1.182
  2-N,3-O-bis[(3R)-3-hydroxytetradecanoyl]-alpha-D-glucosaminyl 1-phosphate + UDP-2-N,3-O-bis[(3R)-3-hydroxytetradecanoyl]-alpha-D-glucosamine = lipid A disaccharide (E. coli) + UDP + H(+) [RHEA:22668]
  a lipid X + a UDP-2-N,3-O-bis[(3R)-3-hydroxyacyl]-alpha-D-glucosamine = a lipid A disaccharide + UDP + H(+) [RHEA:67828]
  Function: Condensation of UDP-2,3-diacylglucosamine and 2,3-diacylglucosamine-1-phosphate to form lipid A disaccharide, a precursor of lipid A, a phosphorylated glycolipid that anchors the lipopolysaccharide to the outer membrane of the cell.
  Evidence for the pathway: by sequence model
Step 6 of 6: Tetraacyldisaccharide 4'-kinase, gene lpxK (ECED1_0942), UniProt B7MS30, EC 2.7.1.130
  a lipid A disaccharide + ATP = a lipid IVA + ADP + H(+) [RHEA:67840]
  Function: Transfers the gamma-phosphate of ATP to the 4'-position of a tetraacyldisaccharide 1-phosphate intermediate (termed DS-1-P) to form tetraacyldisaccharide 1,4'-bis-phosphate (lipid IVA).
  Evidence for the pathway: by sequence model

Pathway: lipid IV(A) biosynthesis (glycolipid biosynthesis) in Escherichia coli O81 (strain ED1a).
